MNXR195530: reaction in the MetaNetX namespace

Reaction: 4-carboxy-2-hydroxy-cis,cis-muconate + 3 H(+) = 4-carboxy-2-hydroxyhexa-2,4-dienedioic acid
Mass and charge balanced.
Compounds:
- 4-carboxy-2-hydroxy-cis,cis-muconate (MNXM1054; chebi:58142), C7H3O7, charge -3, SMILES O=C([O-])/C=C(\C=C(\O)C(=O)[O-])C(=O)[O-]
- H(+) (MNXM1; mnx:PROTON), H, charge 1, SMILES [H+]
- 4-carboxy-2-hydroxyhexa-2,4-dienedioic acid (MNXM1365050; chebi:16321), C7H6O7, charge 0, SMILES O=C(O)/C=C(/C=C(\O)C(=O)O)C(=O)O
EC numbers: 5.2.1

The same reaction in each source database:
- MetaCyc RXN-13747: (1Z,3Z)-4-hydroxybuta-1,3-diene-1,2,4-tricarboxylate <=> (1E,3E)-4-hydroxybuta-1,3-diene-1,2,4-tricarboxylate
